Curated chemical-gene interactions, Comparative Toxicogenomics Database
Organism: organism not stated

Effects on cell and tissue processes:
- the compound affects negative regulation of translation (PMID 22829599)

Compound: Puromycin (MeSH D011691)
